One carbon pool by folate in Komagataella pastoris
Subsystem of Irani2015 - Genome-scale metabolic model of P.pastoris N-glycosylation (BioModels BIOMD0000001096), a genome-scale metabolic model of Komagataella pastoris. It holds 13 reactions and 8 genes.

reaction | equation | compartment | EC | gene rule | PMID
r251: 5,10-methylenetetrahydrofolate:NAD+ oxidoreductase | NAD+_C21H27N7O14P2 + 5,10-Methylenetetrahydrofolate_C20H23N7O6 ⇌ NADH_C21H29N7O14P2 + 5,10-Methenyltetrahydrofolate_C20H21N7O6 | cytosol | - | PAS_chr1-3_0220 | -
r252: 5,10-methylenetetrahydrofolate:NAD+ oxidoreductase | NADP+_C21H28N7O17P3 + 5,10-Methylenetetrahydrofolate_C20H23N7O6 ⇌ NADPH_C21H30N7O17P3 + 5,10-Methenyltetrahydrofolate_C20H21N7O6 | cytosol | - | PAS_chr1-3_0220 | -
r307: S-Aminomethyldihydrolipoylprotein:(6S)-tetrahydrofolate | H2O_H2O + 5,10-Methenyltetrahydrofolate_C20H21N7O6 → 5-Formyltetrahydrofolate_C20H23N7O7 | cytosol | - | - | -
r1059: 5-Formyltetrahydrofolate cyclo-ligase (ADP-forming) | ATP_C10H16N5O13P3 + H+_H + 5-Formyltetrahydrofolate_C20H23N7O7 → ADP_C10H15N5O10P2 + Orthophosphate_H3O4P + 5,10-Methenyltetrahydrofolate_C20H21N7O6 | cytosol | - | - | -
r256: 5-methyltetrahydrofolate:NADP+ oxidoreductase | H+_H + NADPH_C21H30N7O17P3 + 5,10-Methylenetetrahydrofolate_C20H23N7O6 → NADP+_C21H28N7O17P3 + 5-Methyltetrahydrofolate_C20H25N7O6 | cytosol | - | (PAS_chr2-2_0145) or (PAS_chr2-2_0182) | -
r262: 10-formyltetrahydrofolate:NADP+ oxidoreductase | H2O_H2O + NADP+_C21H28N7O17P3 + 10-Formyltetrahydrofolate_C20H23N7O7 → H+_H + CO2_CO2 + NADPH_C21H30N7O17P3 + Tetrahydrofolate_C19H23N7O6 | cytosol | - | - | -
r304: 5,10-Methylenetetrahydrofolate:glycine hydroxymethyltransferase | H2O_H2O + Glycine_C2H5NO2 + 5,10-Methylenetetrahydrofolate_C20H23N7O6 ⇌ L-Serine_C3H7NO3 + Tetrahydrofolate_C19H23N7O6 | cytosol | - | PAS_chr4_0415 | -
r1063: Formate:tetrahydrofolate ligase (ADP-forming) | ATP_C10H16N5O13P3 + Formate_CH2O2 + Tetrahydrofolate_C19H23N7O6 → ADP_C10H15N5O10P2 + Orthophosphate_H3O4P + 10-Formyltetrahydrofolate_C20H23N7O7 | cytosol | - | PAS_chr1-4_0632 | -
r253: 5,10-methylenetetrahydrofolate:NAD+ oxidoreductase | NADP+_C21H28N7O17P3 + 5,10-Methylenetetrahydrofolate_C20H23N7O6 ⇌ NADPH_C21H30N7O17P3 + 5,10-Methenyltetrahydrofolate_C20H21N7O6 | mitochondrion | - | PAS_chr1-3_0220 | -
r308: S-Aminomethyldihydrolipoylprotein:(6S)-tetrahydrofolate | H2O_H2O + 5,10-Methenyltetrahydrofolate_C20H21N7O6 → 5-Formyltetrahydrofolate_C20H23N7O7 | mitochondrion | - | PAS_chr2-2_0492 | -
r1060: 5-Formyltetrahydrofolate cyclo-ligase (ADP-forming) | H+_H + ATP_C10H16N5O13P3 + 5-Formyltetrahydrofolate_C20H23N7O7 → ADP_C10H15N5O10P2 + Orthophosphate_H3O4P + 5,10-Methenyltetrahydrofolate_C20H21N7O6 | mitochondrion | - | PAS_chr4_0247 | -
r263: 10-formyltetrahydrofolate:NADP+ oxidoreductase | H2O_H2O + NADP+_C21H28N7O17P3 + 10-Formyltetrahydrofolate_C20H23N7O7 → H+_H + CO2_CO2 + NADPH_C21H30N7O17P3 + Tetrahydrofolate_C19H23N7O6 | mitochondrion | - | - | -
r305: 5,10-Methylenetetrahydrofolate:glycine hydroxymethyltransferase | H2O_H2O + Glycine_C2H5NO2 + 5,10-Methylenetetrahydrofolate_C20H23N7O6 ⇌ Tetrahydrofolate_C19H23N7O6 + L-Serine_C3H7NO3 | mitochondrion | - | PAS_chr4_0587 | -

Genes: PAS_chr1-3_0220, PAS_chr2-2_0145, PAS_chr2-2_0182, PAS_chr4_0415, PAS_chr4_0587, PAS_chr2-2_0492, PAS_chr4_0247, PAS_chr1-4_0632